Flt1
Organism: Mus musculus
Protein name: Vascular endothelial growth factor receptor 1

Ligands in cell-cell communication lists:
Vegfa (Vascular endothelial growth factor A, long form): listed by Baccin 2020, Cain 2020, CellChatDB v2, CellTalkDB, ConnectomeDB2025, Ding 2016, NicheNet v1, Skelly 2018, Yuzwa 2016; VEGF signalling; secreted signaling; KEGG: mmu04370; inferred from the human pair; Cytokine; secreted ligand; curators' verdict: correct; PMID 16633338, 28246215, 17051153, 15637071, 8621427, 9393862
Vegfb (Vascular endothelial growth factor B): listed by Baccin 2020, Cain 2020, CellChatDB v2, CellTalkDB, ConnectomeDB2025, Ding 2016, NicheNet v1, Skelly 2018, Yuzwa 2016; VEGF signalling; secreted signaling; KEGG: mmu04370; inferred from the human pair; GrowthFactor; secreted ligand; curators' verdict: correct; PMID 16633338, 21248239, 16616187, 9751730, 97517301
Pgf (Placenta growth factor): listed by Baccin 2020, Cain 2020, CellChatDB v2, CellTalkDB, ConnectomeDB2025, NicheNet v1, Skelly 2018; VEGF signalling; secreted signaling; KEGG: mmu04370; inferred from the human pair; GrowthFactor; secreted ligand; curators' verdict: correct; PMID 16633338, 12796773, 7929268, 11329059, 14684734, 9452434
Pdgfc (Platelet-derived growth factor C): listed by Cain 2020, LIANA mouse consensus, Skelly 2018
Pigf (GPI ethanolamine phosphate transferase, stabilizing subunit): listed by Baccin 2020, LIANA mouse consensus, Skelly 2018; membrane ligand; curators' verdict: incorrect
Plg (Plasminogen): listed by Cain 2020, LIANA mouse consensus, Skelly 2018
Ptgfr (Prostaglandin F2-alpha receptor): listed by Cain 2020, Ding 2016, Yuzwa 2016
Vegfc (Vascular endothelial growth factor C): listed by Cain 2020, LIANA mouse consensus, Skelly 2018
Mmp14 (Matrix metalloproteinase-14): listed by CellTalkDB, ConnectomeDB2025; PMID 27327585, 26284550
Col18a1 (Collagen alpha-1(XVIII) chain): listed by NicheNet v1; predicted
Gpc3 (Glypican-3): listed by LIANA mouse consensus
Grem1 (Gremlin-1): listed by NicheNet v1; predicted
Hspg2 (Basement membrane-specific heparan sulfate proteoglycan core protein): listed by NicheNet v1; predicted
Mmp9 (Matrix metalloproteinase-9): listed by Yuzwa 2016
VEGFE: listed by Yuzwa 2016